# MYL4 mutation
KEGG variant 4635v1, Homo sapiens
Type: Loss of function
Gene: MYL4  myosin light chain 4

Variations:
- mutations; OmimVar: 160770

Networks:
- Cytoskeleton in muscle cells (nt06539)

Diseases:
- Atrial fibrillation (H00731)

References:
- Orr N et al. A mutation in the atrial-specific myosin light chain gene (MYL4) causes familial atrial fibrillation. Nat Commun 7:11303 (2016) doi:10.1038/ncomms11303
